OptFlux repository model iCM925: Atrazine degradation
Organism: an organism that the file does not name
1 reaction and 1 gene.

reaction | equation | compartment | EC | gene rule | PMID
EHIT | 2chl4hydxy6am235tria + h2o ⇌ 24dhydxy6am135tria + hcl | cytoplasm | - | Cbei_2067 | -